5-Methylthio-D-ribose
KEGG compound C03089
Also called: S-Methyl-5-thio-D-ribose; 5-(Methylsulfanyl)-D-ribose

## Properties
Formula: C6H12O4S
Exact mass: 180.0456
Mol weight: 180.22

## Reactions
5'-Methylthioadenosine + H2O <=> Adenine + 5-Methylthio-D-ribose (R01401, EC 3.2.2.16, 3.2.2.9)
ATP + 5-Methylthio-D-ribose <=> ADP + S-Methyl-5-thio-D-ribose 1-phosphate (R04143, EC 2.7.1.100)

## Pathways
Cysteine and methionine metabolism (map00270)
Biosynthesis of plant secondary metabolites (map01060)
Metabolic pathways (map01100)

## Modules
Methionine salvage pathway (M00034)

## Cross-references
PubChem: 5987
ChEBI: 78440
PDB-CCD: SR1[PDBj]
J-GLOBAL: J1.615.621C
